# D-5-Monosubstituted hydantoin
KEGG compound C19824

Properties
Formula: C3H3N2O2R

Reactions
D-5-Monosubstituted hydantoin <=> L-5-Monosubstituted hydantoin (R09704, EC 5.1.99.5)

Cross-references
PubChem: 135626291
